Organism: Escherichia coli O157:H7 (strain EC4115 / EHEC)

Sub-pathway: S-methyl-5-thio-alpha-D-ribose 1-phosphate from S-methyl-5'-thioadenosine (hydrolase route)
Step 1 of 2: 5'-methylthioadenosine/S-adenosylhomocysteine nucleosidase, gene mtnN (ECH74115_0169), UniProt B5Z0D9, EC 3.2.2.9
  S-adenosyl-L-homocysteine + H2O = S-(5-deoxy-D-ribos-5-yl)-L-homocysteine + adenine [RHEA:17805]
  S-methyl-5'-thioadenosine + H2O = 5-(methylsulfanyl)-D-ribose + adenine [RHEA:13617]
  5'-deoxyadenosine + H2O => 5-deoxy-D-ribose + adenine [RHEA:29859]
  Evidence for the pathway: by sequence model

Pathway: L-methionine biosynthesis via salvage pathway (amino-acid biosynthesis) in Escherichia coli O157:H7 (strain EC4115 / EHEC).
